RCl (cpd11847) in ModelSEED biochemistry

formula ClR, charge 0, mass 36.0; SMILES *Cl

KEGG C01334

Formed in:
- H2O2 + 2 H+ + 2 Cl- + 2 RH <=> 2 H2O + 2 RCl (rxn05762, EC 1.11.1.10)
- H2O2 + 2 H+ + Cl- + RH <=> 2 H2O + RCl (rxn13963, EC 1.11.1.10)